Organism: Rattus norvegicus
Source: CORUM 5.0

Subunits:
- Bet1l
- Gosr1
- Stx5

Complex: SNARE complex (Gosr1, GS15, Stx5)